MNXR181056: alcohol dehydrogenase [NAD(P)+]

Reaction: (2E,6E)-farnesal + H(+) + NADPH = presilphiperfolan-8beta-ol + NADP(+)
Mass and charge balanced.
EC numbers: 1.1.1.71 (alcohol dehydrogenase [NAD(P)(+)])

The same reaction in each source database:
- ModelSEED rxn35720 (alcohol dehydrogenase [NAD(P)+]; ALCOHOL-DEHYDROGENASE-NADP+-RXN.c.metaexp.2-TRANS6-TRANS-FARNESAL_CPD-11441_NADP_NADPH; alcohol dehydrogenase [NAD(P)]; alcohol:NAD(P)+ oxidoreductase; aldehyde reductase (NADPH/NADH); retinal reductase): NADP + Presilphiperfolan-8beta-ol = NADPH + H+ + 2-trans,6-trans-Farnesal
